dihydroorotase (Dihydroorotase, mitochondrial, PYR4, UniProt O04904)

Organism: Arabidopsis thaliana
Cofactors: Zinc (II) ion
EC: 3.5.2.3

Reactions catalysed:
N-Carbamoyl-L-aspartate <=> Dihydroorotate + Water